# Cd86
Organism: Mus musculus
Protein name: T-lymphocyte activation antigen CD86

Receptors in cell-cell communication lists:
1. Cd28 (T-cell-specific surface glycoprotein CD28): listed by Baccin 2020, CellChatDB v2, CellTalkDB, ConnectomeDB2025, LIANA mouse consensus, NicheNet v1, OmniPath ligrecextra; CD86 signalling; cell-cell contact; stimulation; membrane ligand; curators' verdict: correct; PMID 23954143, 28900679, 8683128, 33363541, 7534620, 9184909, 21931534, 21487479, 21530327, 22437870, 7513726, 11021528, 18205792
2. Ctla4 (Cytotoxic T-lymphocyte protein 4): listed by CellChatDB v2, ConnectomeDB2025, LIANA mouse consensus, NicheNet v1; CD86 signalling; cell-cell contact; inferred from the human pair; PMID 23954143, 35999394
3. Cd80 (T-lymphocyte activation antigen CD80): listed by NicheNet v1; predicted
4. Q6GTR6: listed by OmniPath ligrecextra; stimulation; PMID 11279501, 21530327, 17145710, 25241761, 23954143, 12582153, 21982860, 12606712, 7694153, 12071705, 22437870, 7513726, 35999394, 9856951, 11976720, 10583602, 23223433, 11021528, 11162656